ANKRD26 (Homo sapiens): relations recorded in Comparative Toxicogenomics Database
Pathway Commons computed the links between genes from records about chemicals. Many just mean that two genes share a chemical or a treatment in the cited papers.

ANKRD26 has its expression controlled by NOG [PMID 27188386].
ANKRD26 is affected by (-)-epigallocatechin 3-gallate [PMID 22079256]; Resveratrol [PMID 23557933]; aflatoxin B1 [PMID 30157460]; all-trans-retinoic acid [PMID 33167477]; aristolochic acid A [PMID 33212167]; atrazine [PMID 22378314]; benzo[a]pyrene [PMID 27901495]; benzo[e]pyrene [PMID 30157460]; butanal [PMID 26079696]; caffeine [PMID 35688186]; carbamazepine [PMID 25979313]; copper(II) sulfate [PMID 19549813]; coumarin [PMID 35688186]; cyclosporin A [PMID 25562108]; dicrotophos [PMID 28302478]; dorsomorphin [PMID 27188386]; doxorubicin [PMID 29803840]; ivermectin [PMID 32959892]; methapyrilene [PMID 30157460]; methylmercury chloride [PMID 28001369]; p-chloromercuribenzoic acid [PMID 26272509, 27188386]; paracetamol [PMID 22230336, 33387578]; pentanal [PMID 26079696]; perfluorooctane-1-sulfonic acid [PMID 27153767]; pirinixic acid [PMID 17070643].
ANKRD26 is affected by potassium chromate [PMID 22079256]; quercetin [PMID 35688186]; silicon dioxide [PMID 25895662]; sunitinib [PMID 31533062]; vorinostat [PMID 27188386].